Organism: Zinnia elegans (Garden zinnia) (Zinnia violacea)

Sub-pathway: 2-dehydro-3-deoxy-D-gluconate from pectin
Step 2 of 5: Pectate lyase, UniProt O24554, EC 4.2.2.2
  Eliminative cleavage of (1->4)-alpha-D-galacturonan to give oligosaccharides with 4-deoxy-alpha-D-galact-4-enuronosyl groups at their non-reducing ends.
  Cofactors: Ca(2+)

Pathway: pectin degradation (glycan metabolism) in Zinnia elegans (Garden zinnia) (Zinnia violacea).
